MNXR124009: TRANS-RXN0-276.cp

Reaction: 4-amino-4-deoxy-alpha-L-arabinopyranosyl di-trans,octa-cis-undecaprenyl phosphate [side 1] = 4-amino-4-deoxy-alpha-L-arabinopyranosyl di-trans,octa-cis-undecaprenyl phosphate [side 2]
Mass and charge balanced. Transport between compartments.
Compounds:
- 4-amino-4-deoxy-alpha-L-arabinopyranosyl di-trans,octa-cis-undecaprenyl phosphate (MNXM1365325; chebi:60463), C60H100NO7P, charge 0, SMILES CC(C)=CCC/C(C)=C/CC/C(C)=C/CC/C(C)=C\CC/C(C)=C\CC/C(C)=C\CC/C(C)=C\CC/C(C)=C\CC/C(C)=C\CC/C(C)=C\CC/C(C)=C\COP(=O)([O-])O[C@@H]1OC[C@H]([NH3+])[C@H](O)[C@H]1O

The same reaction in each source database:
- MetaCyc TRANS-RXN0-276: 4-amino-4-deoxy-alpha-L-arabinopyranosyl ditrans,octacis-undecaprenyl phosphate [inside] => 4-amino-4-deoxy-alpha-L-arabinopyranosyl ditrans,octacis-undecaprenyl phosphate [outside]
- ModelSEED rxn29145 (TRANS-RXN0-276.cp): Undecaprenyl phosphate alpha-L-Ara4N [inside] = Undecaprenyl phosphate alpha-L-Ara4N [outside]
